Ligand: SIGLEC8
Organism: Homo sapiens
Protein name: Sialic acid-binding Ig-like lectin 8

Receptors in cell-cell communication lists:
CD33 (Myeloid cell surface antigen CD33): listed by Cellinker (via LIANA), NicheNet v2
KIAA0319L (Dyslexia-associated protein KIAA0319-like protein): listed by Cellinker (via LIANA), NicheNet v2
LRFN2 (Leucine-rich repeat and fibronectin type-III domain-containing protein 2): listed by Cellinker (via LIANA), NicheNet v2
LRRC4C (Leucine-rich repeat-containing protein 4C): listed by Cellinker (via LIANA), NicheNet v2
MAG (Myelin-associated glycoprotein): listed by Cellinker (via LIANA), NicheNet v2
PCDHGA7 (Protocadherin gamma-A7): listed by Cellinker (via LIANA), NicheNet v2
SIGLEC10 (Sialic acid-binding Ig-like lectin 10): listed by Cellinker (via LIANA), NicheNet v2
SIGLEC14 (Sialic acid-binding Ig-like lectin 14): listed by Cellinker (via LIANA), NicheNet v2
SIGLEC9 (Sialic acid-binding Ig-like lectin 9): listed by Cellinker (via LIANA), NicheNet v2
TEX101 (Testis-expressed protein 101): listed by Cellinker (via LIANA), NicheNet v2
CD6 (T-cell differentiation antigen CD6): listed by NicheNet v2
IL4R (Interleukin-4 receptor subunit alpha): listed by NicheNet v2
NCR1 (Natural cytotoxicity triggering receptor 1): listed by NicheNet v2
NRXN2 (Neurexin-2): listed by NicheNet v2
NTNG1 (Netrin-G1): listed by NicheNet v2
NTRK3 (NT-3 growth factor receptor): listed by NicheNet v2
PTPRO (Receptor-type tyrosine-protein phosphatase O): listed by NicheNet v2
SIGLEC8 (Sialic acid-binding Ig-like lectin 8): listed by NicheNet v2